A lipid-related gene of Caenorhabditis elegans (LIPID MAPS Proteome Database).

Domains: Protein kinase domain; Protein kinase, ATP binding site; Protein kinase-like domain; Serine/threonine-protein kinase, active site; Serine/threonine/dual specificity protein kinase, catalytic domain

Name of this entry: gsk-3, Protein GSK-3 (Caenorhabditis elegans).